# Methionine biosynthesis, aspartate => homoserine => methionine
KEGG module M00017
Class: Pathway modules > Amino acid metabolism > Cysteine and methionine metabolism

## Reaction steps
1. L-Aspartate => 4-Phospho-L-aspartate. ATP + L-Aspartate <=> ADP + 4-Phospho-L-aspartate (R00480, EC 2.7.2.4); catalysed by aspartate kinase (lysC, K00928), bifunctional aspartokinase / homoserine dehydrogenase 1 (thrA, K12524), bifunctional aspartokinase / homoserine dehydrogenase 2 (metL, K12525). Genes: budding yeast HOM3; Arabidopsis AK3, AK-LYS1, CARAB-AK-LYS, AK-HSDH_I, AK-HSDH_II; E. coli lysC, thrA, metL.
2. 4-Phospho-L-aspartate => L-Aspartate 4-semialdehyde. L-Aspartate 4-semialdehyde + Orthophosphate + NADP+ <=> 4-Phospho-L-aspartate + NADPH + H+ (R02291, EC 1.2.1.11); catalysed by aspartate-semialdehyde dehydrogenase (asd, K00133). Genes: budding yeast HOM2; Arabidopsis AT1G14810; E. coli asd.
3. L-Aspartate 4-semialdehyde => L-Homoserine. L-Homoserine + NAD+ <=> L-Aspartate 4-semialdehyde + NADH + H+ (R01773, EC 1.1.1.3); catalysed by homoserine dehydrogenase (hom, K00003), bifunctional aspartokinase / homoserine dehydrogenase 1 (thrA, K12524), bifunctional aspartokinase / homoserine dehydrogenase 2 (metL, K12525). Genes: budding yeast HOM6; Arabidopsis AK-HSDH_I, AK-HSDH_II; E. coli thrA, metL. Alternatively: L-Homoserine + NADP+ <=> L-Aspartate 4-semialdehyde + NADPH + H+ (R01775, EC 1.1.1.3); catalysed by homoserine dehydrogenase (hom, K00003), bifunctional aspartokinase / homoserine dehydrogenase 1 (thrA, K12524), bifunctional aspartokinase / homoserine dehydrogenase 2 (metL, K12525). Genes: budding yeast HOM6; Arabidopsis AK-HSDH_I, AK-HSDH_II; E. coli thrA, metL.
4. L-Homoserine => O-Succinyl-L-homoserine. Succinyl-CoA + L-Homoserine <=> CoA + O-Succinyl-L-homoserine (R01777, EC 2.3.1.46); catalysed by homoserine O-acetyltransferase/O-succinyltransferase (metX, K00641), homoserine O-succinyltransferase/O-acetyltransferase (metA, K00651). Genes: budding yeast MET2; E. coli metA.
5. O-Succinyl-L-homoserine => L-Cystathionine. O-Succinyl-L-homoserine + L-Cysteine <=> L-Cystathionine + Succinate (R03260, EC 2.5.1.48); catalysed by cystathionine gamma-synthase (metB, K01739). Genes: budding yeast STR2, HSU1, YML082W; Arabidopsis AT1G33320, MTO1; E. coli metB.
6. From the product of step 3: L-Homoserine => O-Phospho-L-homoserine. ATP + L-Homoserine <=> ADP + O-Phospho-L-homoserine (R01771, EC 2.7.1.39); catalysed by homoserine kinase (thrB, K00872). Genes: budding yeast THR1; Arabidopsis HSK; E. coli thrB.
7. O-Phospho-L-homoserine => L-Cystathionine. O-Phospho-L-homoserine + L-Cysteine <=> L-Cystathionine + Orthophosphate (R13363, EC 2.5.1.160); catalysed by plant cystathionine gamma-synthase (CGS1, K27857). Genes: Arabidopsis AT1G33320, MTO1.
8. L-Cystathionine => L-Homocysteine. L-Cystathionine + H2O <=> L-Homocysteine + Ammonia + Pyruvate (R01286, EC 4.4.1.13); catalysed by cysteine-S-conjugate beta-lyase (metC, K01760), cysteine-S-conjugate beta-lyase (patB, malY, K14155). Genes: budding yeast IRC7, STR3; Arabidopsis CBL; E. coli metC, malY.
9. L-Homocysteine => L-Methionine. 5-Methyltetrahydrofolate + L-Homocysteine <=> Tetrahydrofolate + L-Methionine (R00946, EC 2.1.1.13); catalysed by 5-methyltetrahydrofolate--homocysteine methyltransferase (metH, MTR, K00548), methionine synthase / methylenetetrahydrofolate reductase (NADH) (yitJ, K24042). Genes: human MTR; E. coli metH. Alternatively: 5-Methyltetrahydropteroyltri-L-glutamate + L-Homocysteine <=> Tetrahydropteroyltri-L-glutamate + L-Methionine (R04405, EC 2.1.1.14); catalysed by 5-methyltetrahydropteroyltriglutamate--homocysteine methyltransferase (metE, K00549). Genes: budding yeast MET6; Arabidopsis MS2, ATMS1, MS3; E. coli metE.

## Required orthologs, block by block
1. aspartate kinase (lysC, K00928) or bifunctional aspartokinase / homoserine dehydrogenase 1 (thrA, K12524) or bifunctional aspartokinase / homoserine dehydrogenase 2 (metL, K12525)
2. aspartate-semialdehyde dehydrogenase (asd, K00133)
3. homoserine dehydrogenase (hom, K00003) or bifunctional aspartokinase / homoserine dehydrogenase 1 (thrA, K12524) or bifunctional aspartokinase / homoserine dehydrogenase 2 (metL, K12525)
4. [[homoserine O-succinyltransferase/O-acetyltransferase (metA, K00651) or homoserine O-acetyltransferase/O-succinyltransferase (metX, K00641)], then cystathionine gamma-synthase (metB, K01739)] or [homoserine kinase (thrB, K00872), then plant cystathionine gamma-synthase (CGS1, K27857)]
5. cysteine-S-conjugate beta-lyase (metC, K01760) or cysteine-S-conjugate beta-lyase (patB, malY, K14155)
6. 5-methyltetrahydrofolate--homocysteine methyltransferase (metH, MTR, K00548) or methionine synthase / methylenetetrahydrofolate reductase (NADH) (yitJ, K24042) or 5-methyltetrahydropteroyltriglutamate--homocysteine methyltransferase (metE, K00549)

## Logical definition
(K00928,K12524,K12525) K00133 (K00003,K12524,K12525) (((K00651,K00641) K01739),(K00872 K27857)) (K01760,K14155) (K00548,K24042,K00549)

## Pathways
Cysteine and methionine metabolism (map00270)
Metabolic pathways (map01100)
Biosynthesis of amino acids (map01230)
